1-Deoxy-D-xylulose (cpd03738) in ModelSEED biochemistry

formula C5H10O4, charge 0, mass 134.0; SMILES CC(=O)[C@@H](O)[C@H](O)CO; InChIKey IGUZJYCAXLYZEE-RFZPGFLSSA-N

Synonyms: 1-deoxy-D-threo-pent-2-ulose; 1-deoxy-xylulose

KEGG C06257; MetaCyc CPD-1093; ChEBI 28354; BiGG dxyl

Formed in:
- Pyridoxol => 4-Hydroxy-L-threonine + 1-Deoxy-D-xylulose (rxn01400)
- H2O + Pyruvate + H+ + Glyceraldehyde3-phosphate => Phosphate + CO2 + 1-Deoxy-D-xylulose (rxn13147)
- 1-Deoxy-D-xylulose [outside] <=> 1-Deoxy-D-xylulose [inside] (rxn29182)
Consumed in:
- ATP + 1-Deoxy-D-xylulose <=> ADP + H+ + 1-deoxy-D-xylulose5-phosphate (rxn08380, EC 2.7.1.-)
- L-Tyrosine + L-Cysteine + 1-Deoxy-D-xylulose => H2O + CO2 + NH3 + Pyruvate + 2 H+ + 4-Methyl-5--2-hydroxyethyl-thiazole + 4-Hydroxy-benzylalcohol (rxn10816)
- L-Tyrosine + L-Cysteine + 1-Deoxy-D-xylulose <=> CO2 + 4-Methyl-5--2-hydroxyethyl-thiazole + p-methylolphenol (rxn13148)